MNXR167045: Tetracycline Efflux MSF

Reaction: PMF [side 1] + tetracycline [side 2] = PMF [side 2] + tetracycline [side 1]
Mass and charge balanced. Transport between compartments.
Compounds:
- PMF (MNXM01; mnx:PMF), H, charge 1, SMILES [H+]
- tetracycline (MNXM97613; chebi:77932), C22H24N2O8, charge 0, SMILES C[NH+](C)[C@@H]1C([O-])=C(C(N)=O)C(=O)[C@@]2(O)C(O)=C3C(=O)C4=C(C=CC=C4O)[C@@](C)(O)[C@H]3C[C@@H]12

The same reaction in each source database:
- BiGG TTRCYCt7pp (Tetracycline Efflux MSF): H+ [cytosol] + Tetracycline [periplasm] = H+ [periplasm] + Tetracycline [cytosol]
- BiGG TTRCYCtm (Tetracyline/H+ Antiport): H+ [cytosol] + Tetracycline [extracellular] = H+ [extracellular] + Tetracycline [cytosol]
- Rhea 35235: tetracycline(in) + H(+)(out) = tetracycline(out) + H(+)(in)
